MegaTrans complex
Homo sapiens, CORUM

The most strongly activated estrogen (E2)-responsive enhancers are characterized by trans-recruitment and in situ assembly of a large 1–2 MDa complex of diverse DNA-binding transcription factors by ERalpha at ERE-containing enhancers. The complex appears to be recruited/assembled in trans on ERalpha-bound functional enhancers and requires the presence of ESR1 (ERalpha) and the ESR1 agonist estradiol (E2). The MegaTrans complex migrates as a 1-2 MDa complex. The authors suggest that the subunit composition of the MegaTrans complex may vary.

Synonyms: ESR1-FOS-FOXA1-GATA3-PRKDC-RARA-STAT1-TFAP2C-XRCC5-XRCC6 complex
Functions: nucleus; regulation of DNA-templated transcription; cellular response to hormone stimulus; cellular response to retinoic acid; cellular response to estrogen stimulus
Drugs: Using quantitative PCR and chromatin immunoprecipitation experiments in MCF-7 cells, it was shown that estradiol (E2) increases the activity of the MegaTrans complex (PMID: 25303530).
Cell line: MCF7 cells
Purification: coimmunoprecipitation; molecular sieving; chromatin immunoprecipitation assay
Reference: PMID 25303530

Subunits (10):
- ESR1 (estrogen receptor 1): Estrogen receptor
- GATA3 (GATA binding protein 3): Trans-acting T-cell-specific transcription factor GATA-3
- RARA (retinoic acid receptor alpha): Retinoic acid receptor alpha
- STAT1 (signal transducer and activator of transcription 1): Signal transducer and activator of transcription 1-alpha/beta
- PRKDC (protein kinase, DNA-activated, catalytic subunit): DNA-dependent protein kinase catalytic subunit
- XRCC6 (X-ray repair cross complementing 6): X-ray repair cross-complementing protein 6
- XRCC5 (X-ray repair cross complementing 5): X-ray repair cross-complementing protein 5
- FOS (Fos proto-oncogene, AP-1 transcription factor subunit): Protein c-Fos
- TFAP2C (transcription factor AP-2 gamma): Transcription factor AP-2 gamma
- FOXA1 (forkhead box A1): Hepatocyte nuclear factor 3-alpha
